MNXR205390: reaction in the MetaNetX namespace

Reaction: (9Z)-heptadecenoyl-CoA (MNXM1101929) + (S)-carnitine (MNXM1105736) = Heptadecenoylcarnitine(8) (MNXM1560545) + CoA (MNXM727276)
Mass and charge balanced.
Compounds:
- (9Z)-heptadecenoyl-CoA (MNXM1101929; chebi:74308), C38H62N7O17P3S, charge -4, SMILES CCCCCCC/C=C\CCCCCCCC(=O)SCCNC(=O)CCNC(=O)[C@H](O)C(C)(C)COP(=O)([O-])OP(=O)([O-])OC[C@H]1O[C@@H](N2C=NC3=C2N=CN=C3N)[C@H](O)[C@@H]1OP(=O)([O-])[O-]
- (S)-carnitine (MNXM1105736; chebi:11060), C7H15NO3, charge 0, SMILES C[N+](C)(C)C[C@@H](O)CC(=O)[O-]
- Heptadecenoylcarnitine(8) (MNXM1560545; vmhM:M02103), C24H45NO4, charge 0, SMILES CCCCCCCCC=CCCCCCCC(=O)OC(CC(=O)[O-])C[N+](C)(C)C
- CoA (MNXM727276; chebi:57287), C21H32N7O16P3S, charge -4, SMILES CC(C)(COP(=O)([O-])OP(=O)([O-])OC[C@H]1O[C@@H](N2C=NC3=C2N=CN=C3N)[C@H](O)[C@@H]1OP(=O)([O-])[O-])[C@@H](O)C(=O)NCCC(=O)NCCS

The same reaction in each source database:
- VMH HMR_2651: L-Carnitine + 9Z-Heptadecenoyl Coenzyme A => Coenzyme A + Heptadecenoylcarnitine(8)
- VMH HMR_2653: L-Carnitine + 9Z-Heptadecenoyl Coenzyme A => Coenzyme A + Heptadecenoylcarnitine(8)
- VMH HMR_2816: L-Carnitine + 9Z-Heptadecenoyl Coenzyme A => Coenzyme A + Heptadecenoylcarnitine(8)
